SORBS2 (sorbin and SH3 domain containing 2)
Signalling relations curated in SPIKE. Organism: Homo sapiens.

- Upstream: ABL2 activates (+) SORBS2 by phosphorylation [Wang 1997, PMID 9211900] [Colicelli 2010, PMID 20841568]
- Upstream: ABL1 activates (+) SORBS2 by phosphorylation [Wang 1997, PMID 9211900] [Colicelli 2010, PMID 20841568]
- Interacts with: YWHAZ [PMID 15161933]; YWHAE (Y2H) [PMID 16189514, 17145710]; PAK1 (IP) [PMID 15784622]; SEMA6A (Y2H) [PMID 12421765, 17145710]; AKT1 (IP) [PMID 15784622]; PAK2 [PMID 16374509]; ADAM15 [PMID 16374509]; SFN [PMID 15778465]; SYNJ1 [PMID 11292345]